hsa-miR-518f-5p
Homo sapiens, miRTarBase

Content: experimentally tested microRNA to target interactions; genes are those of the organism named

Weak evidence from HITS-CLIP, PMID 19536157 (5):
- C10orf105 (chromosome 10 open reading frame 105)
- MTF1 (metal regulatory transcription factor 1)
- MTHFD1L (methylenetetrahydrofolate dehydrogenase (NADP+ dependent) 1 like)
- PPP1R3E (protein phosphatase 1 regulatory subunit 3E)
- RANBP6 (RAN binding protein 6)

Weak evidence from HITS-CLIP, PMID 23313552 (3):
ATP11A, RABGEF1, HOOK3

Weak evidence from HITS-CLIP, PMID 23824327 (8):
ADH5 DYRK4 SLC35G1 SV2C TAOK1 TAS2R30 TNFAIP3 ULBP3

Weak evidence from HITS-CLIP, PMID 27418678 (2):
ATP5PB NFATC3

Weak evidence from PAR-CLIP, PMID 20371350 (9):
- AURKA (aurora kinase A)
- GRPEL2 (GrpE like 2, mitochondrial)
- GTPBP3 (GTP binding protein 3, mitochondrial)
- RPL41 (ribosomal protein L41)
- SLC31A1 (solute carrier family 31 member 1)
- TAF7 (TATA-box binding protein associated factor 7)
- TEF (TEF transcription factor, PAR bZIP family member)
- TOB2 (transducer of ERBB2, 2)
- USP45 (ubiquitin specific peptidase 45)

Weak evidence from PAR-CLIP, PMID 21572407 (7):
BEND4, CBX4, CCNG1, H3-5, PMAIP1, PPP1R12A, TJAP1

Weak evidence from PAR-CLIP, PMID 22012620 (4):
EIF4H, HEPHL1, PCSK1, ZNF566

Weak evidence from PAR-CLIP, PMID 22100165 (6):
- FOXO1 (forkhead box O1)
- HPS4 (HPS4 biogenesis of lysosomal organelles complex 3 subunit 2)
- KDM5A (lysine demethylase 5A)
- NDUFV3 (NADH:ubiquinone oxidoreductase subunit V3)
- TMEM245 (transmembrane protein 245)
- TRPV2 (transient receptor potential cation channel subfamily V member 2)

Weak evidence from PAR-CLIP, PMID 23446348 (8):
- AMD1 (adenosylmethionine decarboxylase 1)
- CDC5L (cell division cycle 5 like)
- CYGB (cytoglobin)
- H3-3B (H3.3 histone B)
- MRPL51 (mitochondrial ribosomal protein L51)
- MSANTD4 (Myb/SANT DNA binding domain containing 4 with coiled-coils)
- PPP2CA (protein phosphatase 2 catalytic subunit alpha)
- RPRD2 (regulation of nuclear pre-mRNA domain containing 2)

Weak evidence from PAR-CLIP, PMID 23592263 (1):
TERF2IP

Weak evidence from PAR-CLIP, PMID 24398324 (1):
- NRAS (NRAS proto-oncogene, GTPase)

Weak evidence from PAR-CLIP, PMID 26701625 (4):
- ACTG1 (actin gamma 1)
- ACACA (acetyl-CoA carboxylase alpha)
- NCAN (neurocan)
- GATAD2A (GATA zinc finger domain containing 2A)

Weak evidence from PAR-CLIP, PMID 27292025 (3):
- CALM1 (calmodulin 1)
- OCLN (occludin)
- RPL13A (ribosomal protein L13a)
